MNXR149262: Formyl-L-methionyl peptide amidohydrolase

Reaction: formate (MNXM39) + L-methionyl group (MNXM726374) = N-formyl-L-methionine residue (MNXM739067) + H2O (WATER)
Not balanced or not checked.
EC numbers: 3.5.1.88 (peptide deformylase)

The same reaction in each source database:
- MetaCyc 3.5.1.88-RXN: a [protein] N-terminal-formyl-L-methionine + H2O => an N-terminal L-methionyl-[protein] + formate
- ModelSEED rxn48573 (Formyl-L-methionyl peptide amidohydrolase; 3.5.1.88-RXN.d; PDF; Peptide deformylase; Polypeptide deformylase; R05635; formyl-L-methionyl peptide amidohydrolase; peptide deformylase): H2O + FORMYL-L-METHIONYL-PEPTIDE = Formate + L-methionyl--Membrane-Protein
